A glycan

## Properties
- Mass: 447.3
- Composition: (GlcNAc)1 (LRha)1 (P)1

Name of this glycan: (GlcNAc)1 (LRha)1 (P)1
KEGG glycan G09369

## Cross-references
- CCSD
- GlyTouCan: G49480AS
- JCGGDB: JCGG-STR007490
